MIR15B (microRNA 15b)
Signalling relations curated in SPIKE. Organism: Homo sapiens.

Downstream: MIR15B inhibits (-) MAP2K4. Real-Time RT-PCR [Marasa 2009, PMID 19861690]
Downstream: MIR15B inhibits (-) BCL2. RT-PCR [Xia 2008, PMID 18449891]
Downstream: MIR15B inhibits (-) RECK. Luciferase activity assay [Loayza-Puch 2010, PMID 20154725]
Downstream: MIR15B inhibits (-) CCNE1. Luciferase activity assay [Xia 2009, PMID 19135980]